OSBPL11: innate immunity interactions
Curated in InnateDB. Organism: Homo sapiens.

APP physically associates with OSBPL11 (physical association). protein array, PMID 21832049